L-arabinose degradation via L-ribulose in Clostridium beijerinckii (strain ATCC 51743 / NCIMB 8052) (Clostridium acetobutylicum)

Class: Carbohydrate degradation

Sub-pathway: D-xylulose 5-phosphate from L-arabinose (bacterial route)
Step 1 of 3: L-arabinose isomerase, gene araA (Cbei_4457), UniProt A6M1T6, EC 5.3.1.4
  beta-L-arabinopyranose = L-ribulose [RHEA:14821]
  Cofactors: Mn(2+)
  Function: Catalyzes the conversion of L-arabinose to L-ribulose.
  Evidence for the pathway: by sequence model
